Several classical mechanisms of EDCs that contribute to the development of endometriosis [79, 80]
Impact of endocrine disrupting chemicals (EDCs) on epigenetic regulation in the uterus: a narrative review. Yinjing Liang, et al. Reprod Biol Endocrinol. 2025;23(NA). PMC12105221, F3

Several classical mechanisms of EDCs that contribute to the development of endometriosis [79, 80]. Under normal conditions, AHR is located in the cytoplasm, bound to a complex of proteins. In TCDD or PCBs treated PBMC and MenSCs, they both bind to AHR, forming a complex with ARNT. This complex is then transported into the nucleus. Once in the nucleus, the AHR/ARNT complex promotes the transcription of IDO1, upregulating FOXP3 expression, increasing the secretion of IL-6 and TNF-α, which promotes AHR promoter hypomethylation, and also enhanced MenSCs migration, ultimately promoting the formation of ectopic lesions. BPA acts on primary endometrial stromal cells (EnSC) and primary endometrial epithelial cells (EnEC) by binding to its receptor GPER. This interaction blocked estrogen signaling and triggered the MAPK/ERK signaling pathway, leading to upregulated expression of MMP2 and MMP9, which increased the H3K27me3 level. BPA also activated the Wnt signaling pathway, further promoting cell proliferation and invasion, which contributed to the formation of ectopic lesions. Figure drawn by the author using BioRender based on information in the literature

Possible Homo sapiens genes, matched automatically to the figure's text: AHR, ARNT, FOXP3, MMP9, MMP2
